MNXR173429: Calmodulin:ubiquitin ligase (AMP-forming)

Reaction: diphosphate + (Ubiquitin)n-calmodulin + AMP = ATP + Ubiquitin + Calmodulin
Not balanced or not checked.
EC numbers: 6.3.2.21 (Transferred entry: 2.3.2.27 and 6.2.1.45)

The same reaction in each source database:
- ModelSEED rxn15531 (Calmodulin:ubiquitin ligase (AMP-forming); R05193): ATP + Calmodulin + Ubiquitin = PPi + AMP + (Ubiquitin)n-calmodulin
